MNXR121016: 2-hydroxypropyl-CoM lyase

Reaction: 2-hydroxypropyl-CoM = H(+) + 1,2-epoxypropane + coenzyme M
Mass and charge balanced.
Compounds:
- 2-hydroxypropyl-CoM (MNXM14269; chebi:24744), C5H12O4S2, charge 0, SMILES CC(O)CSCCS(=O)(=O)O
- H(+) (MNXM1; mnx:PROTON), H, charge 1, SMILES [H+]
- 1,2-epoxypropane (MNXM3416; chebi:38685), C3H6O, charge 0, SMILES CC1CO1
- coenzyme M (MNXM399; chebi:58319), C2H5O3S2, charge -1, SMILES O=S(=O)([O-])CCS
EC numbers: 4.4.1.23 (2-hydroxypropyl-CoM lyase)

The same reaction in each source database:
- MetaCyc RXN-17584: 2-hydroxypropyl-CoM <= coenzyme M + 1,2-epoxypropane
- ModelSEED rxn43989: R-OR-S-2-HYDROXYPROPYL-COM = CoM + 12-EPOXYPROPANE
